Reaction: 2,6-Dihydroxypseudooxynicotine (MNXM1368966) = 2,6-Dihydroxy-N-methylmyosmine (MNXM1372612) + H2O (WATER)
Mass and charge balanced.
Compounds:
- 2,6-Dihydroxypseudooxynicotine (MNXM1368966; seedM:cpd14710), C10H15N2O3, charge 1, SMILES C[NH2+]CCCC(=O)C1=CCC(=O)NC1=O
- 2,6-Dihydroxy-N-methylmyosmine (MNXM1372612; seedM:cpd14872), C10H13N2O2, charge 1, SMILES C[NH+]1CCC=C1C1=CCC(=O)NC1=O
- H2O (WATER; mnx:WATER), H2O, charge 0, SMILES [H]O[H]

The same reaction in each source database:
- ModelSEED: 2,6-Dihydroxypseudooxynicotine = H2O + 2,6-Dihydroxy-N-methylmyosmine

Names: R07947

Source identifiers: ModelSEED rxn07737
MetaNetX MNXR197394
